# Growth factor receptor-bound protein 2 (gene GRB2, UniProt Q60631, HMDBP13428); also called Adapter protein GRB2, SH2/SH3 adapter GRB2

Organism: Mus musculus
Specific function: Adapter protein that provides a critical link between cell surface growth factor receptors and the Ras signaling pathway.Does not bind to phosphorylated epidermal growth factor receptor (EGFR) but inhibits EGF-induced transactivation of a RAS-responsive element. Acts as a dominant negative protein over GRB2 and by suppressing proliferative signals, may trigger active programmed cell death.
Domains: SH2 (PF00017), SH3_1 (PF00018)

## Pathways
Acute myeloid leukemia (map05221); Alcoholism (map05034); B cell receptor signaling pathway (map04662); Breast cancer (map05224); Chemical carcinogenesis - reactive oxygen species (map05208); Chemical carcinogenesis - receptor activation (map05207); Chemokine signaling pathway (map04062); Choline metabolism in cancer (map05231); Chronic myeloid leukemia (map05220); Colorectal cancer (map05210); EGFR tyrosine kinase inhibitor resistance (map01521); Endocrine resistance (map01522); Endometrial cancer (map05213); ErbB signaling pathway (map04012); Estrogen signaling pathway (map04915); Fc epsilon RI signaling pathway (map04664); Focal adhesion (map04510); FoxO signaling pathway (map04068); Gap junction (map04540); Gastric cancer (map05226); Glioma (map05214); GnRH signaling pathway (map04912); Growth hormone synthesis, secretion and action (map04935); Hepatitis B (map05161); Hepatitis C (map05160); Hepatocellular carcinoma (map05225); Human cytomegalovirus infection (map05163); Human papillomavirus infection (map05165); Insulin signaling pathway (map04910); JAK-STAT signaling pathway (map04630); MAPK signaling pathway (map04010); MicroRNAs in cancer (map05206); mTOR signaling pathway (map04150); Natural killer cell mediated cytotoxicity (map04650); Neurotrophin signaling pathway (map04722); Non-small cell lung cancer (map05223); Osteoclast differentiation (map04380); Phospholipase D signaling pathway (map04072); PI3K-Akt signaling pathway (map04151); Prolactin signaling pathway (map04917); Prostate cancer (map05215); Proteoglycans in cancer (map05205); Ras signaling pathway (map04014); Relaxin signaling pathway (map04926); Renal cell carcinoma (map05211); Signaling pathways regulating pluripotency of stem cells (map04550); T cell receptor signaling pathway (map04660); Thermogenesis (map04714); Viral carcinogenesis (map05203)

## Associated metabolites
Epidermal growth factor

## Gene Ontology
Biological process: insulin receptor signaling pathway; Ras protein signal transduction; cellular response to ionizing radiation; signal transduction in response to DNA damage; positive regulation of actin filament polymerization; branching involved in labyrinthine layer morphogenesis; anatomical structure formation involved in morphogenesis; regulation of MAPK cascade; receptor internalization; aging; epidermal growth factor receptor signaling pathway; positive regulation of reactive oxygen species metabolic process; cell differentiation; actin cytoskeleton reorganization
Cellular component: nucleus; Golgi apparatus; plasma membrane; Grb2-EGFR complex; membrane; cytoplasm; cytosol; protein-containing complex; signalosome; endosome; nucleoplasm; cell-cell junction; nucleolus; vesicle membrane
Molecular function: phosphoprotein binding; ephrin receptor binding; protein-macromolecule adaptor activity; enzyme binding; neurotrophin TRKA receptor binding; insulin receptor substrate binding; SH3 domain binding; phosphotyrosine binding; identical protein binding; protein kinase binding; protein domain specific binding; protein phosphatase binding; epidermal growth factor receptor binding; protein-containing complex binding

## References
PMID 15489334, PMID 14610044, PMID 9722576, PMID 16582911, PMID 10068651, PMID 21183079, PMID 7689150, PMID 7997267, PMID 8943348, PMID 9395447, PMID 9569023, PMID 10377264, PMID 10521483, PMID 10330178, PMID 11551227, PMID 11463797, PMID 11571277, PMID 11113178, PMID 11711534, PMID 12925710, PMID 15477350, PMID 15477348, PMID 16249387, PMID 16966330, PMID 19597498, PMID 19597497, PMID 19805304, PMID 20398064, PMID 20644716, PMID 21543326, PMID 21930792, PMID 22561606, PMID 28290451, PMID 28098138, PMID 32930093, PMID 9135122